Caption: Model of SHRC interaction with retromer on membranes. (A) We propose that the CSC of the retromer is recruited to the endosomal membrane through mechanisms involving GTP-bound Rab 7 and cargo proteins that are destined to enter the retromer-mediated sorting pathway. When retromer accumulates to high density on the endomembrane, the SHRC is then recruited through cumulative binding of higher-affinity (*) and lower-affinity FAM21 repeats with VPS35 proteins, thus facilitating the cargo enrichment process and promoting subsequent F-actin–mediated maturation of the retromer subdomain, vesicle scission, and trafficking. (B) Bird's-eye view of the process discussed in A after initial recruitment of the SHRC via FAM21-mediated interactions with VPS35.
Paper: Multiple repeat elements within the FAM21 tail link the WASH actin regulatory complex to the retromer. Da Jia, et al. Mol Biol Cell. 2012 Jun 15;23(12):2352-2361. PMC3374753, F7
Pathway figure: SHRC interaction with retromer on membranes
